Protein: HDAC9 (histone deacetylase 9)
Species: Homo sapiens
Database: PhosphoSitePlus regulatory sites
Protein type: DEACETYLASE; Deacetylase; EC 3.5.1.98; Transcription, coactivator/corepressor
UniProt: Q9UKV0

Modified sites with a known effect (3):
- S220 phosphorylation: FPLRKTAsEPNLKVR | function: molecular association, regulation; intracellular localization | protein binding: 14-3-3 beta (induced) | PMID 20188095
- S253 phosphorylation: KDGNVVTsFKKRMFE | function: intracellular localization | PMID 20188095
- S451 phosphorylation: RPLNRTQsAPLPQST | function: molecular association, regulation; intracellular localization | protein binding: 14-3-3 beta (induced) | PMID 20188095
